Curated chemical-gene interactions, Comparative Toxicogenomics Database
Organism: Bos taurus

Interactions in context:
- the compound binds to and affects the folding of ALB protein (PMID 22074127)

Compound: methyl 2-(7-hydroxy-2-oxonaphtho(1,2-b)furan-3(2H)-yliden)acetate (MeSH C573736)
